MNXR148247: L-xylose:NADP+ 1-oxidoreductase

Reaction: H(+) (MNXM1) + L-xylono-1,4-lactone (MNXM4031) + NADPH (MNXM738702) = NADP(+) (MNXM5) + L-xylofuranose (MNXM734860)
Mass and charge balanced.
EC numbers: 1.1.1.113 (L-xylose 1-dehydrogenase)

The same reaction in each source database:
- KEGG R03586 (L-xylose:NADP+ 1-oxidoreductase): L-Xylose + NADP+ <=> L-Xylono-1,4-lactone + NADPH + H+
- ModelSEED rxn02560 (L-Xylose:NADP+ 1-oxidoreductase; R03586): NADP + L-Xylose = NADPH + H+ + L-Xylono-1,4-lactone
